Regulon: NadQ regulon
Species: Granulibacter bethesdensis CGDNIH1
Database: RegPrecise 3
Biological process: NAD biosynthesis
Regulator family: NadQ
Regulator locus tag: GbCGDNIH1_0636
Regulog: NadQ - Rhodospirillales
Regulator type: Transcription factor
Regulation mode: repressor
Size: 3 genes in 1 operons
Method: comparative genomics reconstruction; positions are relative to the first gene's start codon

Regulated operons:
Operon nadA-nadB-nadC
  Sites: TTATGCTCATTTACAGCATAA at -85 (score 6); ATATGCTCAAAAAGAGCATAA at -33 (score 6.2)
  nadA (GbCGDNIH1_0640): Quinolinate synthetase (EC 4.1.99.-)
  nadB (GbCGDNIH1_0641): L-aspartate oxidase (EC 1.4.3.16)
  nadC (GbCGDNIH1_0642): Quinolinate phosphoribosyltransferase [decarboxylating] (EC 2.4.2.19)
